Organism: Acholeplasma laidlawii (strain PG-8A)

Sub-pathway: acetyl-CoA from acetate
Step 1 of 2: Acetate kinase, gene ackA (ACL_0496), UniProt A9NFI4, EC 2.7.2.1
  acetate + ATP = acetyl phosphate + ADP [RHEA:11352]
  Cofactors: Mg(2+), Mn(2+)
  Location: Cytoplasm
  Evidence for the pathway: by sequence model

Pathway: acetyl-CoA biosynthesis (metabolic intermediate biosynthesis) in Acholeplasma laidlawii (strain PG-8A).
